 geranyl diphosphate synthase / farnesyl diphosphate synthase (Geranyltranstransferase, ispA, UniProt P22939)

Organism: Escherichia coli K-12
Cofactors: Magnesium
EC: 2.5.1.10

Function
Involved in isoprenoid biosynthetic process. Geranyl diphosphate + isopentenyl diphosphate = diphosphate + trans,trans-farnesyl diphosphate.

Reactions catalysed
Dimethylallylpyrophosphate + Isopentenyl pyrophosphate => Pyrophosphate + Geranyl-PP
Geranyl-PP + Isopentenyl pyrophosphate => Pyrophosphate + Farnesyl pyrophosphate